Reaction: 10beta,14beta-dihydroxytaxa-4(20),11-dien-5alpha-yl acetate + Flavin + H2O = 10beta-hydroxytaxa-4(20),11-dien-5alpha-yl acetate + Reduced flavin + O2
Not balanced or not checked.

The same reaction in each source database:
- ModelSEED: O2 + 5alpha-Acetoxytaxa-4(20),11(12)-dien-10beta-ol + Reduced flavin = H2O + H+ + Flavin + 10beta,14beta-dihydroxytaxa-4(20),11-dien-5alpha-yl acetate

Names: taxoid 14beta-hydroxylase
EC numbers: 1.14.13.146 (taxoid 14beta-hydroxylase)
Source identifiers: ModelSEED rxn45029
MetaNetX MNXR186061
